IGLV2-8: pathway-derived functional interactions
Reactome functional interaction network. Organism: Homo sapiens.

- IGLV2-8 acts on [catalysis, same complex, shared input] VAV2, VAV3.
- IGLV2-8 acts on [catalysis] C2, C4A, C4B, GAB2, GRAP2, ITK, LAT, LAT2, LCP2, PRKCQ, RAC1, SHC1, TEC.
- IGLV2-8 acts on and is acted on by [activation, catalysis, same complex, shared input] C1QA, C1QB, C1QC.
- IGLV2-8 acts on and is acted on by [catalysis, same complex, shared input] BLNK, BTK, CD247, CD3G, CD79A, CD79B, FCGR1A, FCGR2A, FCGR3A, GRB2, IGHD, IGHG1, IGHG2, IGHG3, IGHG4, IGHM, IGHV, IGHV1-2, IGHV1-46, IGHV1-69, IGHV2-5, IGHV2-70, IGHV3-11, IGHV3-13, IGHV3-23, IGHV3-30, IGHV3-33, IGHV3-48, IGHV3-53, IGHV3-7, IGHV3-9, IGHV4-34, IGHV4-39, IGHV4-59, IGHV7-81, IGLC1, IGLC2, IGLC3, IGLC6, IGLC7, NCK1, PLCG1, PLCG2, SH3KBP1, SOS1, VAV1.
- IGLV2-8 acts on and is acted on by [catalysis, shared input] IGKC, IGKV1-12, IGKV1-16, IGKV1-17, IGKV1-33, IGKV1-39, IGKV1-5, IGKV1D-12, IGKV1D-16, IGKV2-29, IGKV2-30, IGKV2D-28, IGKV2D-30, IGKV2D-40, IGKV3-11, IGKV3-15, IGKV3-20, IGKV3D-20, IGKV4-1, IGKV5-2, IGLV, IGLV1-40, IGLV1-44, IGLV1-47, IGLV1-51, IGLV2-11, IGLV2-14, IGLV2-23, IGLV3-1, IGLV3-19, IGLV3-21, IGLV3-25, IGLV3-27, IGLV6-57, IGLV7-43, V1-11, V1-13, V1-16, V1-20, V1-3, V1-5, V1-7, V1-9, V2-11, V2-15, V2-17, V2-19, V2-8, V3-2, V3-3, V3-4, V4-1, V4-2, V4-6, V5-1, V5-4, V5-6.
- IGLV2-8 inhibits (-) and is acted on by [catalysis, inhibition, same complex] LYN.
- IGLV2-8 inhibits (-) and is acted on by [catalysis, inhibition] BLK, FYN.
- IGLV2-8 is acted on by [activation] CRP.
- IGLV2-8 is acted on by [catalysis, inhibition, same complex, shared input] SYK.
- IGLV2-8 is acted on by [catalysis] FGR, HCK, SRC, YES1.
- IGLV2-8 is functionally linked, without direction, to [same complex, same reaction, shared input] CD22, PTPN6.
- IGLV2-8 is functionally linked, without direction, to [same complex, shared input] CRK, DOCK1, ELMO1, ELMO2, FCAMR, FCER1A, FCER1G, FCGR2B, MS4A2, PIK3CA, PIK3CB, PIK3R1, PIK3R2, SERPING1.
- IGLV2-8 is functionally linked, without direction, to [same complex] AMBP, C1R, C1S, IGHA1, IGHA2, IGHE, JCHAIN.
- IGLV2-8 is functionally linked, without direction, to [shared input] ACTR2, ACTR3, ARPC1A, ARPC1B, ARPC2, ARPC3, ARPC4, ARPC5, MYH2, MYO1C.